A KEGG ortholog group

Functional classification:
- KEGG Orthology (KO) > Brite Hierarchies > Protein families: signaling and cellular processes > Transporters
- Transporters > Other transporters > Aquaporins and small neutral solute transporters > Aquaporins

Name of this ortholog: aquaporin-12
KEGG ortholog K09871
Symbol: AQP12

Genes in model organisms:
- Homo sapiens (human): AQP12A, AQP12B
- Mus musculus (house mouse): Aqp12
- Rattus norvegicus (rat): Aqp12a
- Danio rerio (zebrafish): aqp12

Cross-references:
- GO: 0015250
- TC: 1.A.8

References:
- Ishibashi K et al. Aquaporin water channels in mammals. Clin Exp Nephrol 13:107-17 (2009) doi:10.1007/s10157-008-0118-6
- Itoh T et al. Identification of a novel aquaporin, AQP12, expressed in pancreatic acinar cells. Biochem Biophys Res Commun 330:832-8 (2005) doi:10.1016/j.bbrc.2005.03.046
